Gene expression changes in GO terms: (A) base excision repair, (B) mismatch repair, and (C) homologous recombination pathways in response to high–THC extract #18 compared to DMSO control in the HT–29 CRC cell line
Targeting Colorectal Cancer: Unravelling the Transcriptomic Impact of Cisplatin and High-THC Cannabis Extract. Viktoriia Cherkasova, et al. Int J Mol Sci. 2024 Apr;25(8). PMC11050262, F8

Gene expression changes in GO terms: (A) base excision repair, (B) mismatch repair, and (C) homologous recombination pathways in response to high–THC extract #18 compared to DMSO control in the HT–29 CRC cell line. The genes are coloured according to the difference in expression level between treatment and control for each sample. Red colour shows upregulation and green downregulation relative to the treatment group. Data based on GAGE unidirectional analysis

Candidate Homo sapiens genes, from OCR of the figure and alias matching: MSH2, MSH3, RAD51B, BLM, ATM, COMP, MEI1, BRCA2, PALB2, PC
